(2-aminophenyl)succinate (cpd39685) in ModelSEED biochemistry

formula C10H9NO4, charge -2; SMILES Nc1ccccc1C(CC(=O)[O-])C(=O)[O-]; InChIKey BIMROQBWBJXECW-UHFFFAOYSA-L

MetaCyc CPD-25273; ChEBI 188439

Consumed in:
- Succinyl-CoA + (2-aminophenyl)succinate <=> Succinate + 2-(2-aminophenyl)succinyl-CoA (rxn56783)
- Succinyl-CoA + (2-aminophenyl)succinate <=> Succinate + 3-(2-aminophenyl)succinyl-CoA (rxn56784)